Organism: Homo sapiens
Source: CollecTRI2
Regulator class: transcription cofactor
Content: signed links from curated resources and from text mining of abstracts (ExTRI2); counts in brackets are statements of an increase or a decrease

Activated targets (32):
- AHR (aryl hydrocarbon receptor): ExTRI2 (2 up, 0 down); PMID 23997114, 25305016
- ARID1A (AT-rich interaction domain 1A): ExTRI2; PMID 27030501, 26953344
- BMPR2 (bone morphogenetic protein receptor type 2): ExTRI2 (3 up, 0 down); PMID 34078089
- CDX2 (caudal type homeobox 2): ExTRI2; PMID 31450981
- CEBPA (CCAAT enhancer binding protein alpha): ExTRI2 (2 up, 0 down); PMID 12727880, 21521687, 23456364
- CYP1A1 (cytochrome P450 family 1 subfamily A member 1): ExTRI2 (5 up, 0 down); PMID 25305016, 23997114
- CYP24A1 (cytochrome P450 family 24 subfamily A member 1): ExTRI2; PMID 15173382
- GOLT1B (golgi transport 1B): ExTRI2; PMID 35127514
- GRIN1 (glutamate ionotropic receptor NMDA type subunit 1): ExTRI2; PMID 26674869
- HSPA1A (heat shock protein family A (Hsp70) member 1A): ExTRI2; PMID 28944862
- IFITM1 (interferon induced transmembrane protein 1): GOA; PMID 22783022
- IFITM2 (interferon induced transmembrane protein 2): GOA; PMID 22783022
- IFITM3 (interferon induced transmembrane protein 3): GOA; PMID 22783022
- IFNB1 (interferon beta 1): ExTRI2; PMID 27425624, 18225953
- IL17A (interleukin 17A): ExTRI2; PMID 36929576
- IL22 (interleukin 22): ExTRI2; PMID 36929576
- IL23R (interleukin 23 receptor): ExTRI2; PMID 36929576
- INS (insulin): ExTRI2; PMID 15774581
- ITGA6 (integrin subunit alpha 6): ExTRI2 (2 up, 0 down); PMID 34968869
- ITGB1 (integrin subunit beta 1): ExTRI2 (2 up, 0 down); PMID 34968869
- LEFTY1 (left-right determination factor 1): ExTRI2; PMID 29733394, 36975863
- MMP13 (matrix metallopeptidase 13): ExTRI2; PMID 19437536
- MTTP (microsomal triglyceride transfer protein): ExTRI2 (2 up, 0 down); PMID 25921304, 26517924
- MXD4 (MAX dimerization protein 4): ExTRI2 (2 up, 0 down); PMID 22895069
- NANOG (Nanog homeobox): ExTRI2 (5 up, 1 down); PMID 19139101, 30552170, 15619621, 36187791
- NODAL (nodal growth differentiation factor): ExTRI2; PMID 29733394
- NOG (noggin): ExTRI2; PMID 31450981
- RUNX2 (RUNX family transcription factor 2): ExTRI2; PMID 35036166
- SERPINE1 (serpin family E member 1): ExTRI2; PMID 28944862
- SIRT3 (sirtuin 3): ExTRI2; PMID 33273692
- TET1 (tet methylcytosine dioxygenase 1): ExTRI2; PMID 34078089
- TOP2B (DNA topoisomerase II beta): ExTRI2 (2 up, 0 down); PMID 32607786

Repressed targets (113):
- KLF11 (KLF transcription factor 11): ExTRI2; PMID 33571129
- RARB (retinoic acid receptor beta): ExTRI2 (0 up, 4 down); PMID 35406744
- HLA-DRA (major histocompatibility complex, class II, DR alpha): ExTRI2; PMID 15843570
- SMAD7 (SMAD family member 7): ExTRI2 (0 up, 3 down); PMID 15300592
- MXD1 (MAX dimerization protein 1): ExTRI2; PMID 11106735, 15998811
- SOCS3 (suppressor of cytokine signaling 3): ExTRI2, GOA (0 up, 2 down); PMID 22783022
- CLDN11 (claudin 11): ExTRI2; PMID 17226765
- YAP1 (Yes1 associated transcriptional regulator): ExTRI2; PMID 37739954, 33571129
- TLL1 (tolloid like 1): ExTRI2 (0 up, 2 down); PMID 27622813
- MMP3 (matrix metallopeptidase 3): ExTRI2; PMID 10913166
- MAD1L1 (mitotic arrest deficient 1 like 1): ExTRI2; PMID 12876282
- GRIA2 (glutamate ionotropic receptor AMPA type subunit 2): ExTRI2 (1 up, 1 down); PMID 26674869, 10491605
- CYP3A4 (cytochrome P450 family 3 subfamily A member 4): ExTRI2; PMID 25076120
- KLF1 (KLF transcription factor 1): ExTRI2; PMID 15542849
- AGT (angiotensinogen): GOA; PMID 22783022
- PDX1 (pancreatic and duodenal homeobox 1): ExTRI2; PMID 18464933
- ERBB2 (erb-b2 receptor tyrosine kinase 2): ExTRI2; PMID 20920219, 23242156
- BMP6 (bone morphogenetic protein 6): ExTRI2 (0 up, 2 down); PMID 34610961
- HK2 (hexokinase 2): ExTRI2; PMID 33052246
- FLT3 (fms related receptor tyrosine kinase 3): ExTRI2; PMID 18172310
- BDNF (brain derived neurotrophic factor): ExTRI2; PMID 14593184
- OGA (O-GlcNAcase): ExTRI2; PMID 28302723
- AFP (alpha fetoprotein): ExTRI2; PMID 18212064, 15743813
- TGFB2 (transforming growth factor beta 2): ExTRI2; PMID 29741645
- FOS (Fos proto-oncogene, AP-1 transcription factor subunit): ExTRI2 (1 up, 1 down); PMID 19509248
- NEDD8 (NEDD8 ubiquitin like modifier): ExTRI2; PMID 34717611
- HOMER1 (homer scaffold protein 1): ExTRI2; PMID 32069266
- KLK3 (kallikrein related peptidase 3): ExTRI2, TRRUST, SIGNOR (0 up, 4 down); PMID 16254079
- MAFA (MAF bZIP transcription factor A): ExTRI2 (0 up, 2 down); PMID 29529600
- COL1A1 (collagen type I alpha 1 chain): ExTRI2; PMID 26935598
- GATA3 (GATA binding protein 3): ExTRI2; PMID 28805661
- CYP17A1 (cytochrome P450 family 17 subfamily A member 1): ExTRI2; PMID 17121866
- HTR1A (5-hydroxytryptamine receptor 1A): ExTRI2; PMID 27914010
- ARNT (aryl hydrocarbon receptor nuclear translocator): ExTRI2; PMID 27773593
- FOXK1 (forkhead box K1): ExTRI2; PMID 22716292
- MXI1 (MAX interactor 1, dimerization protein): ExTRI2; PMID 8649810, 7889570
- TNFRSF10A (TNF receptor superfamily member 10a): ExTRI2; PMID 20920219
- SMARCA4 (SWI/SNF related BAF chromatin remodeling complex subunit ATPase 4): ExTRI2; PMID 15467731
- TGFBR2 (transforming growth factor beta receptor 2): ExTRI2, IntAct (0 up, 2 down); PMID 19088080
- FGG (fibrinogen gamma chain): GOA; PMID 22783022
- TNFSF10 (TNF superfamily member 10): ExTRI2; PMID 20920219
- E2F1 (E2F transcription factor 1): ExTRI2, TRRUST; PMID 16254079
- RUNX1 (RUNX family transcription factor 1): ExTRI2; PMID 14729951, 18316480
- SYVN1 (synoviolin 1): ExTRI2; PMID 34717611
- TP53 (tumor protein p53): ExTRI2 (1 up, 2 down); PMID 37130837, 15998811, 24240174, 11359905
- PTPRC (protein tyrosine phosphatase receptor type C): ExTRI2; PMID 18172310
- AXIN1 (axin 1): ExTRI2; PMID 35678873
- BBC3 (BCL2 binding component 3): ExTRI2; PMID 36371602
- DEGS1 (delta 4-desaturase, sphingolipid 1): ExTRI2; PMID 33052246
- MS4A1 (membrane spanning 4-domains A1): ExTRI2 (0 up, 2 down); PMID 19769942, 32482755
- CASP10 (caspase 10): ExTRI2; PMID 20920219
- AURKA (aurora kinase A): ExTRI2 (0 up, 6 down); PMID 28884479
- STAT3 (signal transducer and activator of transcription 3): ExTRI2, GOA (0 up, 2 down); PMID 22783022, 36929576
- EPAS1 (endothelial PAS domain protein 1): ExTRI2; PMID 29784889
- NEFH (neurofilament heavy chain): ExTRI2; PMID 19457133
- SOX2 (SRY-box transcription factor 2): ExTRI2 (2 up, 1 down); PMID 19139101, 23217425
- ESR1 (estrogen receptor 1): ExTRI2 (0 up, 5 down); PMID 19620290, 20920219, 30375428, 21737614
- GCK (glucokinase): ExTRI2; PMID 29056338
- ETV6 (ETS variant transcription factor 6): ExTRI2; PMID 6798499, 11439334
- CD4 (CD4 molecule): ExTRI2; PMID 15193261
- SLC8A1 (solute carrier family 8 member A1): ExTRI2; PMID 26704971
- DNMT1 (DNA methyltransferase 1): ExTRI2 (0 up, 2 down); PMID 34078089, 19769942
- NR4A1 (nuclear receptor subfamily 4 group A member 1): ExTRI2 (0 up, 3 down); PMID 23085237
- CCN2 (cellular communication network factor 2): ExTRI2 (0 up, 6 down); PMID 37312162
- EZH2 (enhancer of zeste 2 polycomb repressive complex 2 subunit): ExTRI2 (0 up, 2 down); PMID 34078089, 27773593
- HIF1A (hypoxia inducible factor 1 subunit alpha): ExTRI2; PMID 29741645
- CFTR (CF transmembrane conductance regulator): ExTRI2; PMID 22853952, 23689137, 34717611
- MPL (MPL proto-oncogene, thrombopoietin receptor): ExTRI2; PMID 18687690
- NPPB (natriuretic peptide B): ExTRI2; PMID 26704971
- KLF13 (KLF transcription factor 13): ExTRI2; PMID 11477107
- EPHB2 (EPH receptor B2): ExTRI2; PMID 32069266
- GFAP (glial fibrillary acidic protein): ExTRI2 (1 up, 2 down); PMID 21779366
- CDH1 (cadherin 1): ExTRI2 (0 up, 2 down); PMID 21706058, 14673164
- ABCG2 (ATP binding cassette subfamily G member 2 (JR blood group)): ExTRI2; PMID 16954373
- PAX5 (paired box 5): ExTRI2; PMID 6798499
- CDKN2A (cyclin dependent kinase inhibitor 2A): ExTRI2 (0 up, 3 down); PMID 24344258
- MDM2 (MDM2 proto-oncogene): ExTRI2; PMID 29741645
- GADD45A (growth arrest and DNA damage inducible alpha): ExTRI2 (0 up, 2 down); PMID 37291119
- CDKN1A (cyclin dependent kinase inhibitor 1A): ExTRI2 (0 up, 8 down); PMID 37311463, 20142042, 33051058, 24821728, 29741645, 25189618, 24821727, 18451802 and 1 more
- INA (internexin neuronal intermediate filament protein alpha): ExTRI2; PMID 19457133
- ASS1 (argininosuccinate synthase 1): ExTRI2 (1 up, 2 down); PMID 28883660
- PPARG (peroxisome proliferator activated receptor gamma): ExTRI2 (0 up, 4 down); PMID 27941310, 34450266, 36968073
- CCND1 (cyclin D1): ExTRI2; PMID 22865885, 16166625
- BLNK (B cell linker): ExTRI2; PMID 18172310
- SACK1G (scaffolding CK1 anchoring protein G): ExTRI2; PMID 34610961
- CASP7 (caspase 7): ExTRI2; PMID 29741645
- GJA1 (gap junction protein alpha 1): ExTRI2; PMID 27220952
- SOX8 (SRY-box transcription factor 8): ExTRI2; PMID 28461394
- TERT (telomerase reverse transcriptase): ExTRI2, SIGNOR (0 up, 6 down); PMID 18505829, 31365169, 29741645
- STAR (steroidogenic acute regulatory protein): ExTRI2 (0 up, 3 down); PMID 16109738
- BCL2L11 (BCL2 like 11): ExTRI2 (0 up, 3 down); PMID 23633923
- JUN (Jun proto-oncogene, AP-1 transcription factor subunit): ExTRI2 (1 up, 1 down); PMID 19509248
- IFNG (interferon gamma): ExTRI2 (0 up, 2 down); PMID 19050254, 15684083
- CD79A (CD79a molecule): ExTRI2; PMID 18172310
- PAEP (progestagen associated endometrial protein): ExTRI2; PMID 24060634
- NOS2 (nitric oxide synthase 2): ExTRI2 (1 up, 1 down); PMID 23824843
- JUND (JunD proto-oncogene, AP-1 transcription factor subunit): ExTRI2 (0 up, 2 down); PMID 14559791
- INSR (insulin receptor): ExTRI2; PMID 34921686
- FOXP3 (forkhead box P3): ExTRI2, IntAct (1 up, 1 down); PMID 24944246, 36929576
- SMARCA2 (SWI/SNF related BAF chromatin remodeling complex subunit ATPase 2): ExTRI2; PMID 15467731
- MYC (MYC proto-oncogene, bHLH transcription factor): ExTRI2 (0 up, 4 down); PMID 19289167, 22101514, 20920219, 16776654, 15998811, 9139821
- APAF1 (apoptotic peptidase activating factor 1): ExTRI2; PMID 20920219
- SYT1 (synaptotagmin 1): ExTRI2; PMID 15467731
- EREG (epiregulin): ExTRI2; PMID 28805661
- NKX3-2 (NK3 homeobox 2): ExTRI2; PMID 14612411
- GABARAPL1 (GABA type A receptor associated protein like 1): ExTRI2; PMID 22733735
- IL2 (interleukin 2): ExTRI2; PMID 25785643
- CYP7A1 (cytochrome P450 family 7 subfamily A member 1): ExTRI2 (0 up, 3 down); PMID 15314177, 17920062
- EPB42 (erythrocyte membrane protein band 4.2): ExTRI2; PMID 16800816
- VGF (VGF nerve growth factor inducible): ExTRI2; PMID 32229723
- LHCGR (luteinizing hormone/choriogonadotropin receptor): ExTRI2 (2 up, 6 down); PMID 16135786, 12943729, 18372343, 19464346
- MET (MET proto-oncogene, receptor tyrosine kinase): ExTRI2 (0 up, 3 down); PMID 33151304
- CD19 (CD19 molecule): ExTRI2; PMID 18172310

Targets with no sign in the literature, given a negative sign by the database's default rules (27):
- CEBPB (CCAAT enhancer binding protein beta): ExTRI2; PMID 23456364
- DEFB4B (defensin beta 4B): ExTRI2; PMID 27498343
- HSP90AB1 (heat shock protein 90 alpha family class B member 1): ExTRI2; PMID 15284248
- ING2 (inhibitor of growth family member 2): ExTRI2; PMID 37459799
- YY1 (YY1 transcription factor): ExTRI2; PMID 33232269
- ELK1 (ETS transcription factor ELK1): ExTRI2; PMID 11283259
- ANGPT2 (angiopoietin 2): ExTRI2; PMID 17387784, 16413606
- STAT1 (signal transducer and activator of transcription 1): ExTRI2; PMID 22783022
- SCN2A (sodium voltage-gated channel alpha subunit 2): ExTRI2; PMID 14561745
- FPGS (folylpolyglutamate synthase): ExTRI2; PMID 20538338
- BCL2 (BCL2 apoptosis regulator): ExTRI2; PMID 11313951
- GAST (gastrin): ExTRI2; PMID 22875848
- NCOA2 (nuclear receptor coactivator 2): ExTRI2; PMID 20920219
- MGMT (O-6-methylguanine-DNA methyltransferase): ExTRI2; PMID 20525765
- TMEM71 (transmembrane protein 71): ExTRI2; PMID 20676127
- CLU (clusterin): ExTRI2; PMID 20920219
- HDAC1 (histone deacetylase 1): ExTRI2; PMID 33692994, 31450981
- CDKN1C (cyclin dependent kinase inhibitor 1C): ExTRI2; PMID 25189618
- PGR (progesterone receptor): ExTRI2; PMID 20920219
- PGBD5 (piggyBac transposable element derived 5): ExTRI2; PMID 24180413
- IGF2R (insulin like growth factor 2 receptor): ExTRI2; PMID 26586441
- S100A7 (S100 calcium binding protein A7): ExTRI2; PMID 27498343
- HDAC2 (histone deacetylase 2): ExTRI2; PMID 29494759
- MAP4 (microtubule associated protein 4): ExTRI2; PMID 10521394
- MBP (myelin basic protein): ExTRI2; PMID 15695521
- CTAG1A (cancer/testis antigen 1A): ExTRI2; PMID 23312906
- SNAI1 (snail family transcriptional repressor 1): ExTRI2; PMID 36975863

Regulator: SIN3A (SIN3 transcription regulator family member A)
